Myh9 (MGI:MGI:107717)
GO-CAM causal activity model. Organism: Mus musculus, Metazoa.

Annotated activities:
- Myh9 has ADP binding [GO_REF:0000008]
- Myh9 has ATP binding [GO_REF:0000008]
- Myh9 has actin binding [GO_REF:0000008]
- Myh9 has actin filament binding; part of cell morphogenesis (part of cell differentiation (results in acquisition of features of endodermal cell); occurs in primitive endoderm; results in morphogenesis of endodermal cell) [PMID 15292239, PMID 28114272]
- Myh9 has actin filament binding [GO_REF:0000008]
- Myh9 has microfilament motor activity [GO_REF:0000008]
- Myh9 acts causally upstream of or within cell-cell adhesion [PMID 15292239]
- Myh9 acts causally upstream of or within establishment of T cell polarity (occurs in CD4-positive, alpha-beta T cell) [PMID 15064761]
- Myh9 acts causally upstream of or within meiotic spindle organization (occurs in oocyte) [PMID 9725909]
- Myh9 acts causally upstream of or within actin filament-based movement [GO_REF:0000008]
- Myh9 acts causally upstream of or within cell motility (occurs in CD4-positive, alpha-beta T cell) [PMID 15064761]
- Myh9 acts causally upstream of or within regulation of cell shape [PMID 16895968]
- Myh9 acts causally upstream of or within plasma membrane repair [PMID 14617807]
- Myh9 acts causally upstream of or within cytoplasmic actin-based contraction involved in cell motility [PMID 22750946]
- Myh9 acts causally upstream of or within in utero embryonic development [PMID 16630581]
- Myh9 acts causally upstream of or within cell adhesion [PMID 16407977]
- Myh9 acts causally upstream of or within uropod organization [PMID 15064761]
- Myh9 acts causally upstream of or within myoblast fusion [PMID 16895968]
- Myh9 acts causally upstream of or within establishment of meiotic spindle localization (occurs in oocyte) [PMID 9725909]
- Myh9 has protein binding; input Trpm7 [PMID 16407977]
Other statements:
- Myh9 (located in Golgi apparatus) [PMID 14617807]
- Myh9 (located in adherens junction) [PMID 15292239]
- Myh9 (located in cell cortex (part of myoblast)) [PMID 16895968]
- Myh9 (located in cell cortex (part of oocyte)) [PMID 9725909]
- Myh9 (located in cortical cytoskeleton (part of cardiac muscle cell)) [PMID 12893741]
- Myh9 (located in cytoplasm (part of blood cell)) [PMID 15177565]
- Myh9 (located in cytoplasm (part of mature neutrophil)) [PMID 15555549]
- Myh9 (located in cytoplasm (part of megakaryocyte)) [PMID 15555549]
- Myh9 (located in cytoplasm (part of oocyte)) [PMID 9725909]
- Myh9 (located in cytoplasm) [PMID 15292239]
- Myh9 (located in cytoplasmic side of plasma membrane (part of myoblast)) [PMID 16895968]
- Myh9 (located in cytoplasmic side of plasma membrane) [GO_REF:0000008]
- Myh9 (located in immunological synapse (part of CD4-positive, alpha-beta T cell)) [PMID 15064761]
- Myh9 (located in immunological synapse) [GO_REF:0000008]
- Myh9 (located in neuromuscular junction) [PMID 16012337]
- Myh9 (located in spindle (part of oocyte)) [PMID 9725909]
- Myh9 (located in stress fiber (part of myoblast)) [PMID 16895968]
- Myh9 (located in stress fiber) [GO_REF:0000008]
- Myh9 (located in uropod (part of CD4-positive, alpha-beta T cell)) [PMID 15064761]
- Myh9 (located in uropod) [GO_REF:0000008]
- Myh9 (part of myosin II complex) [PMID 21126233]
- Myh9 (part of myosin complex (part of brain)) [PMID 9356462]
- Myh9 (part of myosin complex (part of cardiac muscle tissue)) [PMID 8482409]
- Myh9 (part of myosin complex (part of cerebellum)) [PMID 8482409]
- Myh9 (part of myosin complex (part of liver)) [PMID 8482409]
- Myh9 (part of myosin complex (part of lung)) [PMID 9356462]
- Myh9 (part of myosin complex (part of metanephros)) [PMID 9356462]
- Myh9 (part of myosin complex (part of oocyte)) [PMID 9725909]
- Myh9 (part of myosin complex (part of skeletal muscle tissue)) [PMID 8482409]
- Myh9 (part of myosin complex (part of telencephalon)) [PMID 8482409]
- Myh9 (part of myosin complex (part of thymus)) [PMID 8482409]